MNXR157612: Galactolipid galactosyltransferase(20:5(5Z,8Z,11Z,14Z,17Z)/16:3(6Z,9Z,12Z))

Reaction: 1,2-Diacyl-sn-glycerol(16:1(9Z)/16:3(6Z,9Z,12Z)) + Digalactosyl-diacylglycerol(20:5(5Z,8Z,11Z,14Z,17Z)/16:3(6Z,9Z,12Z)) = 1,2-Diacyl-3-O-galactosyl-sn-glycerol(16:1(9Z)/16:3(6Z,9Z,12Z)) + 1,2-Diacyl-3-O-galactosyl-sn-glycerol(20:5(5Z,8Z,11Z,14Z,17Z)/16:3(6Z,9Z,12Z))
Not balanced or not checked.
Compounds:
- 1,2-Diacyl-sn-glycerol(16:1(9Z)/16:3(6Z,9Z,12Z)) (MNXM1091522; biggM:12dgr1619Z163n4)
- Digalactosyl-diacylglycerol(20:5(5Z,8Z,11Z,14Z,17Z)/16:3(6Z,9Z,12Z)) (MNXM1092847; biggM:dgdg205n3163n4)
- 1,2-Diacyl-3-O-galactosyl-sn-glycerol(16:1(9Z)/16:3(6Z,9Z,12Z)) (MNXM1093368; biggM:mgdg1619Z163n4)
- 1,2-Diacyl-3-O-galactosyl-sn-glycerol(20:5(5Z,8Z,11Z,14Z,17Z)/16:3(6Z,9Z,12Z)) (MNXM1093380; biggM:mgdg205n3163n4)

The same reaction in each source database:
- BiGG GGGT_EPA_HDTE_14_h (Galactolipid galactosyltransferase(20:5(5Z,8Z,11Z,14Z,17Z)/16:3(6Z,9Z,12Z))): Digalactosyl-diacylglycerol(20:5(5Z,8Z,11Z,14Z,17Z)/16:3(6Z,9Z,12Z)) + 1,2-Diacyl-sn-glycerol(16:1(9Z)/16:3(6Z,9Z,12Z)) = 1,2-Diacyl-3-O-galactosyl-sn-glycerol(16:1(9Z)/16:3(6Z,9Z,12Z)) + 1,2-Diacyl-3-O-galactosyl-sn-glycerol(20:5(5Z,8Z,11Z,14Z,17Z)/16:3(6Z,9Z,12Z))
